Curated chemical-gene interactions, Comparative Toxicogenomics Database
Organism: Rattus norvegicus

The compound results in decreased activity of protein:
- Mmp2, Mmp9 (PMID 14662518)

Interactions in context:
- the compound inhibits the reaction [Resveratrol results in increased cleavage of and results in increased activity of CASP6 protein] (PMID 18951995)
- the compound inhibits the reaction [Tetradecanoylphorbol Acetate results in increased cleavage of and results in increased secretion of EGF protein] (PMID 12947092)
- Zinc inhibits the reaction [the compound inhibits the reaction [Tetradecanoylphorbol Acetate results in increased cleavage of and results in increased secretion of EGF protein]] (PMID 12947092)
- the compound binds to and results in decreased activity of TRPM8 protein (PMID 19363131)
- the compound inhibits the reaction [Phenylephrine results in increased activity of TRPM8 protein] (PMID 19363131)
- the compound inhibits the reaction [Potassium Chloride results in increased activity of TRPM8 protein] (PMID 19363131)

Compound: Phenanthrolines (MeSH D010618)
